IL12RB2 (Homo sapiens): relations recorded in Comparative Toxicogenomics Database

IL12RB2 is affected by Aflatoxin B2 alpha [PMID 30157460]; Arsenic Trioxide [PMID 15761015]; Delta(9)-tetrahydrocannabinol [PMID 18163980]; Zinc deficiency [PMID 16979875]; aristolochic acid A [PMID 33212167]; arsenite(3-) [PMID 23974009]; benzo[a]pyrene [PMID 27901495]; cadmium atom [PMID 35301059]; cyclosporin A [PMID 11438525]; dexamethasone [PMID 9743329]; glucuronoxylomannan [PMID 12047756, 12864811]; ivermectin [PMID 32959892]; nickel atom [PMID 24768652, 25583101]; phorbol 13-acetate 12-myristate [PMID 11441113, 16979875]; prostaglandin E2 [PMID 9743329]; rifampicin [PMID 24552687]; valproic acid [PMID 25979313].